A compound

Reactions:
4,4'-Diapolycopen-4-al + H2O + Acceptor <=> this compound + Reduced acceptor (R11913, EC 1.2.99.10)

The compound described above: 4,4'-Diapolycopen-4-oate
KEGG compound C21768
